Organism: Campylobacter jejuni subsp. doylei (strain ATCC BAA-1458 / RM4099 / 269.97)

Sub-pathway: dUMP from dCTP (dUTP route)
Step 1 of 2: dCTP deaminase, gene dcd (JJD26997_0430), UniProt A7H291, EC 3.5.4.13
  dCTP + H2O + H(+) = dUTP + NH4(+) [RHEA:22680]
  Function: Catalyzes the deamination of dCTP to dUTP.
  Evidence for the pathway: by sequence model

Pathway: dUMP biosynthesis (pyrimidine metabolism) in Campylobacter jejuni subsp. doylei (strain ATCC BAA-1458 / RM4099 / 269.97).
